Equation: D-mannitol(out) + N(pros)-phospho-L-histidyl-[protein] = D-mannitol 1-phosphate(in) + L-histidyl-[protein]
Left side:
- D-mannitol (outside): CHEBI:16899; formula C6H14O6, charge 0; SMILES OC[C@@H](O)[C@@H](O)[C@H](O)[C@H](O)CO
- N(pros)-phospho-L-histidyl-[protein]: GENERIC:9746; reactive part N(pros)-phospho-L-histidine residue (CHEBI:64837)
Right side:
- D-mannitol 1-phosphate [D-mannitol 1-phosphate(2−)] (inside): CHEBI:61381; formula C6H13O9P, charge -2; SMILES O=P([O-])([O-])OC[C@@H](O)[C@@H](O)[C@H](O)[C@H](O)CO
- L-histidyl-[protein]: GENERIC:9745; reactive part L-histidine residue (CHEBI:29979)
Reaction SMILES (left to right): OC[C@@H](O)[C@@H](O)[C@H](O)[C@H](O)CO.*N[C@@H](CC1=CN=CN1P(=O)([O-])[O-])C(*)=O>>O=P([O-])([O-])OC[C@@H](O)[C@@H](O)[C@H](O)[C@H](O)CO.*N[C@@H](CC1=CNC=N1)C(*)=O
Status: approved, transport across a membrane, chemically balanced.

Enzymes curated in Swiss-Prot (27 proteins, 25 organisms):
- Escherichia coli (strain K12): mtlA (P00550; experimental; PMID:2123863, PMID:368051); cmtA (P69826; by similarity)
- Bacillus subtilis (strain 168): mtlA (P42956; by similarity); mtlR (P96574)
- Buchnera aphidicola subsp. Acyrthosiphon pisum (strain APS) (Acyrthosiphon pisum symbiotic bacterium): mtlA (P57635; by similarity)
- Buchnera aphidicola subsp. Baizongia pistaciae (strain Bp): mtlA (Q89A36; by similarity)
- Buchnera aphidicola subsp. Schizaphis graminum (strain Sg): mtlA (Q8K911; by similarity)
- Clostridium acetobutylicum (strain ATCC 824 / DSM 792 / JCM 1419 / IAM 19013 / LMG 5710 / NBRC 13948 / NRRL B-527 / VKM B-1787 / 2291 / W): mtlA (O65989; by similarity)
- Escherichia coli O157:H7: cmtA (P69827; by similarity)
- Geobacillus stearothermophilus (Bacillus stearothermophilus): mtlA (P50852; by similarity)
- Halalkalibacterium halodurans (strain ATCC BAA-125 / DSM 18197 / FERM 7344 / JCM 9153 / C-125) (Bacillus halodurans): mtlA (Q9K678; by similarity)
- Klebsiella pneumoniae: mtlA (Q9XBM7; by similarity)
- Mycoplasmoides pneumoniae (strain ATCC 29342 / M129 / Subtype 1) (Mycoplasma pneumoniae): mtlA (P75146; by similarity)
- Pasteurella multocida (strain Pm70): mtlA (Q9CLY8; by similarity)
- Staphylococcus aureus (strain COL): mtlA (Q5HE48; by similarity)
- Staphylococcus aureus (strain MRSA252): mtlA (Q6GES1; by similarity)
- Staphylococcus aureus (strain MSSA476): mtlA (Q6G7F6; by similarity)
- Staphylococcus aureus (strain MW2): mtlA (Q7A0A4; by similarity)
- Staphylococcus aureus (strain Mu50 / ATCC 700699): mtlA (Q99SA3; by similarity)
- Staphylococcus aureus (strain N315): mtlA (Q7A4B3; by similarity)
- Staphylococcus carnosus: mtlA (P28008; curator inference; PMID:1551396)
- Staphylococcus haemolyticus (strain JCSC1435): mtlA (Q4L9Y1; by similarity)
- Staphylococcus saprophyticus subsp. saprophyticus (strain ATCC 15305 / DSM 20229 / NCIMB 8711 / NCTC 7292 / S-41): mtlA (Q49ZA3; by similarity)
- Streptococcus mutans serotype c (strain ATCC 700610 / UA159): mtlA (Q9KJ75; by similarity)
- Streptococcus pneumoniae (strain ATCC BAA-255 / R6): mtlA (Q8DR34; by similarity)
- Streptococcus pneumoniae serotype 4 (strain ATCC BAA-334 / TIGR4): mtlA (Q97SH4; by similarity)
- Vibrio cholerae serotype O1 (strain ATCC 39315 / El Tor Inaba N16961): mtlA (Q9KKQ7; by similarity)

Literature: PMID:6309813, PMID:6427236, PMID:8841134, PMID:1909895, PMID:2123863, PMID:368051

Enzyme classification: EC 2.7.1.197, protein-N(pi)-phosphohistidine--D-mannitol phosphotransferase
Cross-references: EcoCyc TRANS-RXN-156; MetaCyc TRANS-RXN-156; KEGG R02704
Rhea entry RHEA:33363.
